# Flavone Drug Metabolism Action Pathway (SMP0144161)

Organism: Homo sapiens
Category: Metabolite Pathway / Drug Action

## Compounds and other labels in the diagram
Flavone